Curated chemical-gene interactions, Comparative Toxicogenomics Database
Organism: Mus musculus

Effects on cell and tissue processes:
- the compound inhibits the reaction [Cyclizine results in increased apoptotic process], in RAW 264.7 Cells, Macrophages (PMID 38314619)

Compound: acetyl-isoleucyl-glutamyl-threonyl-aspartyl-aldehyde (MeSH C401206)
